cxcl8b.1 (ZFIN:ZDB-GENE-101026-3)
GO-CAM causal activity model. Organism: Danio rerio.

Annotated activities:
- cxcl8b.1 acts causally upstream of or within neutrophil migration [PMID 28642884]
- cxcl8b.1 acts causally upstream of or within response to wounding [PMID 23509368]
- cxcl8b.1 acts causally upstream of or within response to bacterium [PMID 25445910]
- cxcl8b.1 acts causally upstream of or within neutrophil chemotaxis [PMID 25445910]
- cxcl8b.1 acts causally upstream of or within leukocyte migration involved in inflammatory response [PMID 23509368]